Pathway figure: Omega-3 and omega-6 long-chain fatty acids synthesis pathways compete for the same enzymatic machinery in the cell
Paper: Long-Chain Polyunsaturated Fatty Acids and Age-Related Macular Degeneration. Dorota Skowronska-Krawczyk, et al. Adv Exp Med Biol. ;1185:39-43. PMC7526619, F1
Text mining of the figure suggests these Homo sapiens genes: ELOVL5, MT-CO2, MT-CO1, C2, ELOVL2, ELOVL1, ELOVL3, ELOVL4

Caption: Omega-3 and omega-6 long-chain fatty acids synthesis pathways compete for the same enzymatic machinery in the cell. Several secondary products of the pathway play an important role in modulating cell homeostasis
